flusilazole
Danio rerio, Comparative Toxicogenomics Database, MeSH C061365

Flusilazole results in increased expression of mRNA:
- abca1a, acaca, acat2, acbd3, acox3, adamts18, agt, agtr2, armc1, atg13, atm, atp1a3b, atp1b3a, bcat1, bmp2b, btbd6a, c1qb, cart2, cdh6, cetp, cgnl1, chfr, cldn15a, cldn3d, cmlc1, ctnnb2, cwf19l2, cyp26a1, cyp27c1, cyp51a1, cyt1, dact1, daxx, dhrs13l1, dhrs3a, dhrs3b, dlx2a, DNASE1L3, drap1, ebp, eci1, elmod2, enpep, etv6, fam50a, fga, foxc1a, gbx1, hbegfa, hist2h2l, hmgcra, hmox1a, hnf1ba, hoxa3a, hoxa4a, hoxb2a, hoxb4a, hoxb5a, hoxb6a, hoxb6b, hoxb8a, hoxb8b, hoxd4a, hps3, hs6st2, hsp90aa1.2, igfbp1b, kitlga, klhl18, lrata, lss, meis1a, meis3, mgll, mia2, micall1a, micos10, naa60, nadkb, nccrp1, ncln, ndufa13, pcdh10b, pck2, pde7a, pgap2, phgdh, phlda1, pik3cd, pim1, prpf4ba, psmd1, rbp2b, rbp5, rcor1, rdh12, rhbdl3, rxrga, setdb1a, sgk1, skap1, slc25a47a, slc2a1a, slc2a3a, slc43a1a, slc60a1b, slc7a3a, snx4, stm, stt3a, sult1st6, sult6b1, tex2, tlx3b, tm7sf2, tmem183a, trim33, tspan13a, tspan17, tspan31, ttc32, txnipa, ubxn7, vcp, wasf2, wdr36, wnt11, wt1b, zcchc10, znf703 (PMID 22382673)
- crabp2a, dhrs3a, gbx2, msmo1 (PMID 22664269)
- cyp26b1 (PMID 32553615)

Flusilazole results in decreased expression of mRNA:
- abca1a, acaca, acat2, acox3, adamts18, aldh1a2, atg13, atp1a3b, bcat1, btbd6a, c1qb, cart2, cetp, chfr, cldn15a, cldn3d, cmlc1, cox4i2, cpox, cwf19l2, cxcr3.2, cyp51a1, cyt1, ddx39b, dennd2db, dlx2a, dmbx1a, dnaja2b, DNASE1L3, drap1, eci1, enpp2, etv6, evi5b, fam50a, gpc2, hddc2, HIP1R, hist2h2l, hmox1a, hnf1ba, hoxb4a, hoxc13a, hps3, hs6st2, htra1b, irf8, kitlga, lcp1, lrata, mapk11, marveld2a, meis1a, meis3, mia2, micos10, mpeg1.1, ms4a17a.6, myh11a, naa60, ncln, ndufa13, pafah1b3, pck2, pgap2, phgdh, phkg2, phlda1, pik3cd, pim1, prpf4ba, psmd1, psmd3, ptpro, pygb, rbp2a, rdh12, rhbdl3, rxrga, sesn1, slc60a1b, stk25a, stt3a, styx, sult1st6, taf10, tek, tert, tm7sf2, tmem183a, trim33, tspan13a, tspan17, tspan31, ttc32, ubxn7, vcp, wt1b (PMID 22382673)
- lhx8a, loxl3b, sox9a (PMID 32553615)
- ABCA1, rrad (PMID 22664269)

Flusilazole affects the expression of mRNA:
- cd99l2, col1a2, col9a2, cyp26a1, dct, ephx1, fabp10a, fabp2, fabp7a, fads2, gatm, gnat2, icn, klf2a, msh6, opn1lw1, opn1mw1, pcna, pvalb5, pvalb8, rbbp4, rbp2a, rps3, rrm2, serpina1, spon2b, tyms (PMID 21621602)

Flusilazole results in increased methylation of promoter:
- cyp19a1b, vtg1 (PMID 26712470)

Flusilazole results in decreased methylation of promoter:
- ddx4 (PMID 26712470)

Effects on cell and tissue processes:
- flusilazole results in decreased hatching, in Embryo, Nonmammalian (PMID 26712470)
